Main signaling pathways involved in the in vitro differentiation of hPSCs into spiny projection neurons (SPNs)
The Evolving Landscape of Stem Cell Therapies for Huntington’s Disease. Marc Estarellas, et al. Mol Diagn Ther. 2025 Oct 30;30(1). PMC12847195, F2

Main signaling pathways involved in the in vitro differentiation of hPSCs into spiny projection neurons (SPNs). TGF-β (green) and BMP (blue): Members of the transforming growth factor (TGF)-β and bone morphogenetic protein (BMP) superfamily are key regulators of human pluripotent stem cells (hPSC) pluripotency maintenance and self-renewal capacity. Pathway activators: Activin A. Pathway inhibitors: SB431542, Dorsomorphin, LDN193189. WNTs (orange): Regulate mesoendodermal differentiation and maintain pluripotency. Activators: CHIR 99021. Inhibitors: DKK1, XAV939, IWR-1. Hedgehog (magenta): Mainly focused on SHH, are critical for specification of certain neural subtypes including ventral telencephalon. Activator: SHH, SAG, Purmorphamine. Inhibitor: Cyclopamine. Neurotrophic factors (red and dark blue): BDNF, GDNF, and IGF further support SPN specification and maturation. FGF (pink): MEK/ERK signaling downstream of FGF is essential for hPSC proliferation and maintenance. Other trophic factors may also converge on MEK/ERK and PI3K. Notch (brown): activated through interaction with Delta/Jagged ligands, release the NICD and influences neural subtype specification. Inhibitor: DAPT. RA (cyan): retinoic acid plays a pivotal role in neural differentiation and patterning. Epigenetics (yellow): histone and DNA modifications, including acetylation and methylation, modulate gene expression and are essential for reprogramming. Histone deacetylase inhibitors: valproic Acid, valpromide. CDK4/6 (light green): regulates cell cycle progression through the G1 phase, influencing proliferation and timing of differentiation. Inhibitor: PD 0332991. RHO/ROCK (purple): regulates cytoskeletal dynamics, cell migration, and apoptosis; its activation leads to anoikis in hPSCs lacking cadherin/integrin signaling. Inhibitors: Y-27632. AKT protein kinase B, ALK anaplastic lymphoma kinase, APC adenomatous polyposis coli, AXIN axis inhibition protein, BDNF brain-derived neurotrophic factor, β-cat beta-catenin, BMP bone morphogenetic protein, BMPβRI/II BMP type I/II receptor, CDK 4/6 cyclin-dependent kinase 4 and 6, CycloP cyclopamine, DAPT (N-[N-(3,5-difluorophenacetyl)-L-alanyl]-S-phenylglycine t-butyl ester), DKK1 dickkopf-1, DSH dishevelled, ERK1/2 extracellular signal-regulated kinase 1/2, FGF fibroblast growth factor, FGFR fibroblast growth factor receptor, FZD frizzled receptor, GLI glioma-associated oncogene homolog, GSK3 glycogen synthase kinase 3, IGF insulin growth factor, IGFIR insulin-like growth factor 1 receptor, IWR1 inhibitor of Wnt response 1, LDN LDN193189, LRP5/6 low-density lipoprotein receptor-related protein 5/6, MEK mitogen-activated protein kinase kinase 1/2, mTOR mechanistic target of rapamycin, NICD Notch intracellular domain, PI3K phosphoinositide 3-kinase, PTC patched receptor, RA retinoic acid, RAF rapidly accelerated fibrosarcoma kinase, RAS rat sarcoma GTPase, RHO Ras homologous GTPase, ROCK Rho-associated kinase, SAG smoothened agonist, SHH Sonic hedgehog, SMAD mothers against decapentaplegic homolog, SMO smoothened receptor, TGF-β transforming growth factor beta, TGFβRI TGF-β receptor I, TNKS tankyrase, TrkB tropomyosin receptor kinase B, VPA valproic acid, WNT wingless/integrated, γ-SEC γ secretase

Text mining of the figure suggests these Homo sapiens genes: SHH, DKK1, NODAL, SAG, BDNF, ALK, TGFBR1, LRP6, LRP5, SMO, TNKS, RHO, APC, MTOR
